Type: protein
Organism: Homo sapiens

Targets:
[this protein] up-regulates Neurogenesis (phenotype) (indirect). PMID 29748916
[this protein] represses the expression of AFP by transcriptional regulation. PMID 23776228
[this protein] represses the expression of NFKBIA by transcriptional regulation. PMID 23776228

Regulator: ZBTB20
Identifier: Q9HC78
Protein name: Zinc finger and BTB domain-containing protein 20